Reaction: DIACYLGLYCEROL + an osmoregulated periplasmic glucan with phosphoglycerol substituent = an osmoregulated periplasmic glucan + L-1-PHOSPHATIDYL-GLYCEROL
Not balanced or not checked.

The same reaction in each source database:
- ModelSEED: L-1-PHOSPHATIDYL-GLYCEROL + MDO-D-Glucoses = H+ + DIACYLGLYCEROL + CPD-16400

Names: phosphatidylglycerol--membrane-oligosaccharide glycerophosphotransferase
EC numbers: 2.7.8.20 (phosphatidylglycerol--membrane-oligosaccharide glycerophosphotransferase)
Source identifiers: ModelSEED rxn48318
MetaNetX MNXR187929
